A drug

Properties
  Formula: C20H21N3O. HCl. H2O
  Exact mass: 373.1557
  Mol weight: 373.87

Efficacy
  Antidiarrheal, Serotonin 5-HT3 receptor antagonist

Pathways of the targets
  Serotonergic synapse (hsa04726)

Class
  Gastrointestinal agent
  DG01489  5-HT3-receptor antagonist

Name of this drug: Cilansetron hydrochloride (USAN)
KEGG drug D03496

Classification
  Anatomical Therapeutic Chemical (ATC) classification > A ALIMENTARY TRACT AND METABOLISM > A03 DRUGS FOR FUNCTIONAL GASTROINTESTINAL DISORDERS > A03A DRUGS FOR FUNCTIONAL GASTROINTESTINAL DISORDERS > A03AE Serotonin receptor antagonists > A03AE03 Cilansetron
  Drug groups > Gastrointestinal agent > DG01489  5-HT3-receptor antagonist > DG00047  Cilansetron
  Target-based classification of drugs > Ion channels > Ligand-gated ion channels > Serotonin > HTR3

Comment
  ATC code: A03AE03
  Chemical structure group: DG00047

Cross-references
  CAS: 209859-87-0
  PubChem: 17397632
  LigandBox: D03496
